Estradiol
Gallus gallus, Comparative Toxicogenomics Database, MeSH D004958

Estradiol results in increased expression of mRNA:
- AVD, ESR1, LYZ, OVAL, PGR, SPINK7 (PMID 21715713)
- CDKN1A, POLB, SCD, THRSP, TTR (PMID 38615298)
- CTSD, CYP7A1, ELOVL2, GADD45A, ORM1 (PMID 35138540)
- CAV1, GPER1, PIWIL1, SYCP3 (PMID 29113915)
- APOA2, VTG1 (PMID 25470364)
- CPT1A, CYP7B1 (PMID 33683738)
- APOV1 (PMID 21420409)
- ESR2 (PMID 20043933)
- VTG2 (PMID 14551996)

Estradiol results in decreased expression of mRNA:
- ABCB11, CYP7A1, FGF19 (PMID 38615298)
- AVD, LBFABP (PMID 33683738)
- ABCC1 (PMID 11080590)

Estradiol results in increased expression of protein:
- APOV1, VTG2 (PMID 26452509)
- AICDA (PMID 19139166)
- ESR2 (PMID 29113915)

Estradiol binds to protein:
- ESR1 (PMID 11162928)
- ESR2 (PMID 24375616)

Estradiol results in increased activity of protein:
- ESR1 (PMID 18801367)

Interactions in context:
- AHRR protein inhibits the reaction [[[Tetrachlorodibenzodioxin results in increased activity of AHR protein] co-treated with [Estradiol results in increased activity of ESR1 protein]] results in increased expression of CYP1A1 mRNA] (PMID 21047992)
- [[Tetrachlorodibenzodioxin results in increased activity of AHR protein] co-treated with [Estradiol results in increased activity of ESR1 protein]] results in increased expression of CYP1A1 mRNA (PMID 21047992)
- AHRR protein inhibits the reaction [[Estradiol results in increased activity of ESR1 protein] which results in increased expression of CYP1A1 mRNA] (PMID 21047992)
- Catechin inhibits the reaction [Estradiol results in increased expression of APOV1 mRNA] (PMID 26452509)
- Catechin inhibits the reaction [Estradiol results in increased expression of APOV1 protein] (PMID 26452509)
- Clomiphene inhibits the reaction [Estradiol results in increased expression of APOV1 mRNA] (PMID 26452509)
- Clomiphene inhibits the reaction [Estradiol results in increased expression of APOV1 protein] (PMID 26452509)
- Estradiol results in increased expression of and results in increased stability of APOV1 mRNA (PMID 26452509)
- Estradiol results in increased stability of and results in increased expression of APOV1 mRNA (PMID 9260869)
- Genistein inhibits the reaction [Estradiol results in increased expression of APOV1 mRNA] (PMID 26452509)
- Genistein inhibits the reaction [Estradiol results in increased expression of APOV1 protein] (PMID 26452509)
- pterostilbene inhibits the reaction [Estradiol results in increased expression of APOV1 mRNA] (PMID 26452509)
- pterostilbene inhibits the reaction [Estradiol results in increased expression of APOV1 protein] (PMID 26452509)
- Raloxifene Hydrochloride inhibits the reaction [Estradiol results in increased expression of APOV1 mRNA] (PMID 26452509)
- Raloxifene Hydrochloride inhibits the reaction [Estradiol results in increased expression of APOV1 protein] (PMID 26452509)
- Resveratrol inhibits the reaction [Estradiol results in increased expression of APOV1 mRNA] (PMID 26452509)
- Resveratrol inhibits the reaction [Estradiol results in increased expression of APOV1 protein] (PMID 26452509)
- Tamoxifen inhibits the reaction [Estradiol results in increased expression of APOV1 mRNA] (PMID 26452509)
- Tamoxifen inhibits the reaction [Estradiol results in increased expression of APOV1 protein] (PMID 26452509)
- Fulvestrant inhibits the reaction [Estradiol results in increased expression of CAV1 mRNA] (PMID 29113915)
- [Estradiol results in increased activity of ESR1 protein] which results in increased expression of CYP1A1 mRNA (PMID 21047992)
- Fulvestrant inhibits the reaction [Estradiol results in increased expression of ESR1 mRNA] (PMID 29113915)
- daidzein inhibits the reaction [Estradiol results in increased expression of ESR2 mRNA] (PMID 20043933)
- Fulvestrant inhibits the reaction [Estradiol results in increased expression of ESR2 mRNA] (PMID 29113915)
- Fulvestrant inhibits the reaction [Estradiol results in increased expression of ESR2 protein] (PMID 29113915)
- Fulvestrant inhibits the reaction [Estradiol results in increased expression of GPER1 mRNA] (PMID 29113915)
- 2,4,5,2',4',5'-hexachlorobiphenyl promotes the reaction [LHB protein results in increased secretion of Estradiol] (PMID 27832956)
- 3,4,5,3',4'-pentachlorobiphenyl inhibits the reaction [LHB protein results in increased secretion of Estradiol] (PMID 27832956)
- LHB protein results in increased abundance of Estradiol (PMID 19394185)
- LHB protein results in increased secretion of Estradiol (PMID 27832956)
- Triiodothyronine inhibits the reaction [LHB protein results in increased abundance of Estradiol] (PMID 19394185)
- Fulvestrant inhibits the reaction [Estradiol results in increased expression of PIWIL1 mRNA] (PMID 29113915)
- Fulvestrant inhibits the reaction [Estradiol results in increased expression of SYCP3 mRNA] (PMID 29113915)
- Catechin inhibits the reaction [Estradiol results in increased expression of VTG2 mRNA] (PMID 26452509)
- Catechin inhibits the reaction [Estradiol results in increased expression of VTG2 protein] (PMID 26452509)
- Clomiphene inhibits the reaction [Estradiol results in increased expression of VTG2 mRNA] (PMID 26452509)
- Clomiphene inhibits the reaction [Estradiol results in increased expression of VTG2 protein] (PMID 26452509)
- daidzein affects the reaction [Estradiol results in increased expression of VTG2 mRNA] (PMID 20043933)
- Genistein inhibits the reaction [Estradiol results in increased expression of VTG2 mRNA] (PMID 26452509)
- Genistein inhibits the reaction [Estradiol results in increased expression of VTG2 protein] (PMID 26452509)
- pterostilbene inhibits the reaction [Estradiol results in increased expression of VTG2 mRNA] (PMID 26452509)
- pterostilbene inhibits the reaction [Estradiol results in increased expression of VTG2 protein] (PMID 26452509)
- Raloxifene Hydrochloride inhibits the reaction [Estradiol results in increased expression of VTG2 mRNA] (PMID 26452509)
- Raloxifene Hydrochloride inhibits the reaction [Estradiol results in increased expression of VTG2 protein] (PMID 26452509)
- Resveratrol inhibits the reaction [Estradiol results in increased expression of VTG2 mRNA] (PMID 26452509)
- Resveratrol inhibits the reaction [Estradiol results in increased expression of VTG2 protein] (PMID 26452509)
- sodium arsenite inhibits the reaction [Estradiol results in increased expression of VTG2 mRNA] (PMID 17283378)
- Tamoxifen inhibits the reaction [Estradiol results in increased expression of VTG2 mRNA] (PMID 26452509)
- Tamoxifen inhibits the reaction [Estradiol results in increased expression of VTG2 protein] (PMID 26452509)

Effects on cell and tissue processes:
- Estradiol affects embryo development, in Embryo, Nonmammalian, Head (PMID 33571611)
- Estradiol affects lipid catabolic process, in Embryo, Nonmammalian, Liver (PMID 33571611)
- [Estradiol affects lipid catabolic process] which results in increased abundance of Malondialdehyde, in Embryo, Nonmammalian, Liver (PMID 33571611)
